p-Nitroaniline (cpd01438) in ModelSEED biochemistry

formula C6H6N2O2, charge 0, mass 138.0; SMILES Nc1ccc([N+](=O)[O-])cc1; InChIKey TYMLOMAKGOJONV-UHFFFAOYSA-N

Synonyms: 1-amino-4-nitrobenzene; 4-NITROANILINE; 4-Nitroaniline; 4-Nitrobenzeneamine; 4-nitraniline; 4-nitroaniline; 4-nitrobenzeneamine; p-aminonitrobenzene

KEGG C02126; MetaCyc 4-NITROANILINE; ChEBI 17064

Formed in:
- H2O + Bz-Arg-p-nitroanilide <=> H+ + p-Nitroaniline + N-Benzoyl-D-arginine (rxn02876, EC 3.5.1.72)
- p-Nitrophenyl-3-ketovalidamine => p-Nitroaniline + 5D-(5/6)-5-C-(Hydroxymethyl)-2,6-dihydroxy-2-cyclohexen-1-one (rxn03032, EC 4.3.3.1)
- H2O + Bz-Arg-p-nitroanilide <=> H+ + p-Nitroaniline + N-benzoyl-D-arginine (rxn18167, EC 3.5.1.72)
- Glycylglycine + gamma-glutamyl-p-nitroanilide <=> H+ + p-Nitroaniline + gamma-L-Glu-Gly-Gly (rxn42638)